A compound

Properties
- Formula: C11H17N5O8P
- Exact mass: 378.0815
- Mol weight: 378.26

Reactions
- 7-Methylguanosine 5'-triphospho-5'-oligonucleotide + H2O <=> this compound + Oligonucleotide 5'-diphosphate (R04368, EC 3.6.1.59)
- this compound + H2O <=> N7-Methylguanosine + Orthophosphate (R10546, EC 3.1.3.91)

The compound described above: 7-Methylguanosine 5'-phosphate
KEGG compound C03998
Also called: N7-Methyl-GMP

Cross-references
- PubChem: 6711
- ChEBI: 17825
- PDB-CCD: G7M[PDBj]
- NIKKAJI: J1.069.311J
